Regulon: BglR regulon
Species: Bifidobacterium adolescentis ATCC 15703
Database: RegPrecise 3
Biological process: Beta-glucosides utilization
Effector: Beta-glucoside
Regulator family: LacI
Regulator locus tag: BAD_1291
Regulog: BglR - Bifidobacteriaceae
Regulator type: Transcription factor
Regulation mode: repressor
Size: 5 genes in 2 operons
Method: comparative genomics reconstruction; positions are relative to the first gene's start codon

Regulated operons:
Operon bglE-bglF-bglG-bglB
  Sites: AAATCTAAGCGCTTAAATTG at -68 (score 5.9); CAATCTAAGCGGTTAGATTG at -42 (score 6.7)
  bglE (BAD_1290): Beta-glucosides ABC transporter, substrate-binding protein
  bglF (BAD_1289): Beta-glucosides ABC transporter, permease component 1
  bglG (BAD_1288): Beta-glucosides ABC transporter, permease component 2
  bglB (BAD_1287): Beta-glucosidase (EC 3.2.1.21)
Operon bglR
  Site: GCATCAAAGCGCTTAGACTG at -25 (score 5.8)
  bglR (BAD_1291): Transcriptional regulator of beta-glucosides utilization, LacI family
